L-lysine biosynthesis via DAP pathway in Coxiella burnetii (strain RSA 331 / Henzerling II)

Class: Amino-acid biosynthesis

Sub-pathway: (S)-tetrahydrodipicolinate from L-aspartate
Step 3 of 4: 4-hydroxy-tetrahydrodipicolinate synthase, gene dapA (COXBURSA331_A1365), UniProt A9NDT3, EC 4.3.3.7
  L-aspartate 4-semialdehyde + pyruvate = (2S,4S)-4-hydroxy-2,3,4,5-tetrahydrodipicolinate + H2O + H(+) [RHEA:34171]
  Location: Cytoplasm
  Evidence for the pathway: by sequence model
Step 4 of 4: 4-hydroxy-tetrahydrodipicolinate reductase, gene dapB (COXBURSA331_A1896), UniProt A9NA71, EC 1.17.1.8
  (S)-2,3,4,5-tetrahydrodipicolinate + NAD(+) + H2O = (2S,4S)-4-hydroxy-2,3,4,5-tetrahydrodipicolinate + NADH + H(+) [RHEA:35323]
  (S)-2,3,4,5-tetrahydrodipicolinate + NADP(+) + H2O = (2S,4S)-4-hydroxy-2,3,4,5-tetrahydrodipicolinate + NADPH + H(+) [RHEA:35331]
  Location: Cytoplasm
  Evidence for the pathway: by sequence model

Sub-pathway: LL-2,6-diaminopimelate from (S)-tetrahydrodipicolinate (succinylase route)
Step 1 of 3: 2,3,4,5-tetrahydropyridine-2,6-dicarboxylate N-succinyltransferase, gene dapD (COXBURSA331_A0782), UniProt A9NCF0, EC 2.3.1.117
  (S)-2,3,4,5-tetrahydrodipicolinate + succinyl-CoA + H2O = (S)-2-succinylamino-6-oxoheptanedioate + CoA [RHEA:17325]
  Location: Cytoplasm
  Evidence for the pathway: by sequence model
Step 3 of 3: Succinyl-diaminopimelate desuccinylase, gene dapE (COXBURSA331_A0781), UniProt A9NCE9, EC 3.5.1.18
  N-succinyl-(2S,6S)-2,6-diaminopimelate + H2O = (2S,6S)-2,6-diaminopimelate + succinate [RHEA:22608]
  Cofactors: Zn(2+), Co(2+)
  Function: Catalyzes the hydrolysis of N-succinyl-L,L-diaminopimelic acid (SDAP), forming succinate and LL-2,6-diaminopimelate (DAP), an intermediate involved in the bacterial biosynthesis of lysine and meso-diaminopimelic acid, an essential component of bacterial cell walls.
  Evidence for the pathway: by sequence model

Sub-pathway: DL-2,6-diaminopimelate from LL-2,6-diaminopimelate
Step 1 of 1: Diaminopimelate epimerase, gene dapF (COXBURSA331_A0113), UniProt A9N9J6, EC 5.1.1.7
  (2S,6S)-2,6-diaminopimelate = meso-2,6-diaminopimelate [RHEA:15393]
  Location: Cytoplasm
  Function: Catalyzes the stereoinversion of LL-2,6-diaminopimelate (L,L-DAP) to meso-diaminopimelate (meso-DAP), a precursor of L-lysine and an essential component of the bacterial peptidoglycan.
  Evidence for the pathway: by sequence model
